columbamine
Mus musculus, Comparative Toxicogenomics Database, MeSH C055786

Columbamine results in increased phosphorylation of protein:
- Gsk3b (PMID 32535096)

Interactions in context:
- [Xiao-Ke-An results in increased abundance of columbamine] which results in decreased activity of DPP4 protein (PMID 32535096)

Effects on cell and tissue processes:
- [columbamine results in decreased fat cell differentiation] which results in decreased lipid droplet formation, in 3T3-L1 Cells (PMID 32535096)
- [columbamine affects glycolipid metabolic process] which results in decreased abundance of Cholesterol, in 3T3-L1 Cells (PMID 32535096)
- [columbamine affects glycolipid metabolic process] which results in decreased abundance of Triglycerides, in 3T3-L1 Cells (PMID 32535096)
